Reaction: S-Adenosyl-L-methionine + 5-Hydroxyferulate <-> S-Adenosyl-L-homocysteine + Sinapate (SABIO-RK)

Triticum aestivum: tricetin 3',4',5'-O-trimethyltransferase (EC 2.1.1.169), OMT2 (Q38J50). Source: Sequential O-methylation of tricetin by a single gene product in wheat (PMID 16730127).
  - 5-Hydroxyferulate + S-Adenosyl-L-methionine => Sinapate + S-Adenosyl-L-homocysteine; tissue leaf; rate law Michaelis-Menten; recombinant; pH 7.6, 30 °C; concentration(S-Adenosyl-L-methionine) 4e-05 M, concentration(5-Hydroxyferulate) 5e-06 to 5e-05 M, Vmax/Km(5-Hydroxyferulate) 0.01059 katal M^-1 g^-1, concentration(unknown compound) 0.002 mg/ml, Vmax 8.85e-08 katal g^-1, Km(5-Hydroxyferulate) 8.36e-06 M